Relations of Homo sapiens AASS in PathBank, through Pathway Commons
The pairs below are inferred automatically from reactions and complexes. Any citations are for those, not for the pair itself.

AASS catalyses a step that follows the step catalysed by ABAT [PMID 235294, 1169916, 10775527]; GLUD1.
AASS catalyses a step that precedes the step catalysed by ABAT [PMID 235294, 1169916, 10775527]; ALDH4A1; GLUD1.